Organism: Campylobacter jejuni subsp. jejuni serotype O:6 (strain 81116 / NCTC 11828)

Member: Bifunctional protein FolD, gene folD (C8J_0802), UniProt A8FLR4, EC 1.5.1.5, 3.5.4.9
  (6R)-5,10-methylene-5,6,7,8-tetrahydrofolate + NADP(+) = (6R)-5,10-methenyltetrahydrofolate + NADPH [RHEA:22812]
  (6R)-5,10-methenyltetrahydrofolate + H2O = (6R)-10-formyltetrahydrofolate + H(+) [RHEA:23700]
  Function: Catalyzes the oxidation of 5,10-methylenetetrahydrofolate to 5,10-methenyltetrahydrofolate and then the hydrolysis of 5,10-methenyltetrahydrofolate to 10-formyltetrahydrofolate.
  Evidence for the pathway: by sequence model
Member: Serine hydroxymethyltransferase, gene glyA (C8J_0377), UniProt A8FKI9, EC 2.1.2.1
  (6R)-5,10-methylene-5,6,7,8-tetrahydrofolate + glycine + H2O = (6S)-5,6,7,8-tetrahydrofolate + L-serine [RHEA:15481]
  Cofactors: pyridoxal 5'-phosphate
  Location: Cytoplasm
  Function: Catalyzes the reversible interconversion of serine and glycine with tetrahydrofolate (THF) serving as the one-carbon carrier. This reaction serves as the major source of one-carbon groups required for the biosynthesis of purines, thymidylate, methionine, and other important biomolecules. Also exhibits THF-independent aldolase activity toward beta-hydroxyamino acids, producing glycine and aldehydes, via a retro-aldol mechanism.
  Evidence for the pathway: by sequence model

Pathway: tetrahydrofolate interconversion (one-carbon metabolism) in Campylobacter jejuni subsp. jejuni serotype O:6 (strain 81116 / NCTC 11828).
